Wnt pathway as a target for cancer treatment
Marine anticancer drugs and their relevant targets: a treasure from the ocean. Manisha Nigam, et al. Daru. 2019 Jun;27(1):491-515. PMC6593002, F12

Possible Homo sapiens genes, matched automatically to the figure's text: WNT1, WNT2, WNT2B, WNT3, WNT3A, WNT4, WNT6, WNT7A, WNT7B, WNT8A, WNT8B, WNT9A, WNT9B, WNT10A, WNT10B, WNT11, WNT16, WNT5A, WNT5B, FZD1, FZD10, FZD2, FZD3, FZD4, FZD5, FZD6, FZD7, FZD8, FZD9, RHOA, CTNNB1, MAPK8, MAPK9, MAPK10, PC
